L-methionine biosynthesis IV

Organisms with evidence: Corynebacterium glutamicum ATCC 13032, Bacillus subtilis, Escherichia coli str. K-12 substr. MG1655, Methanocaldococcus jannaschii, Arabidopsis thaliana, Halomonas elongata DSM 2581, Vibrio cholerae, Methanosarcina acetivorans
Source: MetaCyc
The source copy stores no step order; order and directions below are inferred from shared metabolites.

Reaction steps:
1. L-aspartate + ATP => L-aspartyl-4-phosphate + ADP (EC 2.7.2.4; ASPARTATEKIN-RXN)
   enzyme: aspartokinase [Corynebacterium glutamicum], encoded by lysCβ (Cgl0251)
   enzyme: aspartate kinase I [Bacillus subtilis], encoded by dapG (BSU16760); inhibited by meso-diaminopimelate; located in cytosol
   enzyme: aspartate kinase [Escherichia coli], encoded by thrA (b0002); activated by L-homoserine; inhibited by L-threonine (competitive), L-lysine
   enzyme: aspartate kinase [Methanocaldococcus jannaschii], encoded by MJ0571; cofactors: Mg2+; inhibited by L-threonine (competitive)
   enzyme: aspartate kinase [Escherichia coli], encoded by lysC (b4024); inhibited by L-lysine (allosteric), S-(2-aminoethyl)-L-cysteine, L-leucine; located in cytosol
   enzyme: aspartate kinase [Escherichia coli], encoded by metL (b3940); located in cytosol
   enzyme: aspartate kinase [Arabidopsis thaliana], encoded by AK3 (At3g02020)
   enzyme: aspartate kinase II [Bacillus subtilis], encoded by lysCβ (BSU28470); activated by ammonium, K+; inhibited by L-lysine (noncompetitive)
   enzyme: aspartokinase [Halomonas elongata DSM 2581], encoded by lysC (E1V8H0)
   enzyme: aspartate kinase III [Bacillus subtilis], encoded by yclM (BSU03790); activated by L-threonine (allosteric); inhibited by L-lysine (noncompetitive)
2. L-aspartyl-4-phosphate + NADPH + H+ <=> L-aspartate 4-semialdehyde + phosphate + NADP+ (EC 1.2.1.11; ASPARTATE-SEMIALDEHYDE-DEHYDROGENASE-RXN)
   enzyme: aspartate-semialdehyde dehydrogenase [Methanocaldococcus jannaschii], encoded by asd (MJ0205)
   enzyme: aspartate semialdehyde dehydrogenase [Arabidopsis thaliana], encoded by AT1G14810 (Q8VYI4)
   enzyme: aspartate-β-semialdehyde dehydrogenase [Vibrio cholerae], encoded by asd (VC_2036)
   enzyme: aspartate-semialdehyde dehydrogenase [Halomonas elongata DSM 2581], encoded by asd (E1VB58); inhibited by formaldehyde
   enzyme: aspartate-semialdehyde dehydrogenase [Escherichia coli], encoded by asd (b3433); inhibited by glutathione, boric acid, 5,5'-dithio-bis-2-nitrobenzoate, ammonium, Na+, L-2-amino-4-oxo-5-chloropentanoate (competitive), K+, iodoacetate (noncompetitive), p-hydroxymercuribenzoate (noncompetitive), tris, N-ethylmaleimide (noncompetitive), L-cystine; located in cytosol
   enzyme: aspartate semialdehyde dehydrogenase [Bacillus subtilis], encoded by asd (BSU16750)
3. hydrogen sulfide + L-aspartate 4-semialdehyde + 2 reduced ferredoxin [iron-sulfur] cluster + 2 H+ => L-homocysteine + H2O + 2 oxidized ferredoxin [iron-sulfur] cluster (EC 2.8.1.16; RXN-19380)
   enzyme: L-aspartate semialdehyde sulfurtransferase [Methanosarcina acetivorans], encoded by MA_1821
4. Coalpha-[alpha-(5-hydroxybenzimidazolyl)]-Cobeta-methylcob(III)amide-[MtrA protein] + L-homocysteine => Coalpha-[alpha-(5-hydroxybenzimidazolyl)]-cob(I)amide-[MtrA protein] + L-methionine + H+ (EC 2.1.1.M84; RXN-21955)
   enzyme: MtrA-dependent methionine synthase, gene not recorded

Genes (11): lysCβ, dapG, thrA, MJ0571, lysC, metL, AK3, yclM, asd, AT1G14810, MA_1821

Identifier: PWY-7977
Pathway class: L-methionine De Novo Biosynthesis
Expected taxonomic range: Bacteria; Archaea
Key reactions: L-aspartate semialdehyde sulfurtransferase
